Feedback Regulation of Signaling Pathways for Precise Pre-Placodal Ectoderm Formation in Vertebrate Embryos
Feedback Regulation of Signaling Pathways for Precise Pre-Placodal Ectoderm Formation in Vertebrate Embryos. Tatsuo Michiue, et al. J Dev Biol. 2022 Sep;10(3):35. PMC9504399, F3

An outline of the BMP signaling pathway and a list of related factors described in this review: Factors involved in DV patterning (A), NPB formation (B), and PPE formation (C) are shown.

Possible Homo sapiens genes, matched automatically to the figure's text: SMAD4, SMAD5, SMAD1, RSPO2, SMAD6, SMAD7, BAMBI, SMURF1
Possible Mus musculus genes, matched automatically to the figure's text: Smad4, Smad5, Smad1, Rspo2, Smad6, Smad7, Bambi, Smurf1
